Malondialdehyde
Oreochromis niloticus, Comparative Toxicogenomics Database, MeSH D008315

Effects on cell and tissue processes:
- [Chlorpyrifos results in increased lipid oxidation] which results in increased abundance of Malondialdehyde, in Liver (PMID 29433082)
- [Chlorpyrifos results in increased lipid oxidation] which results in increased abundance of Malondialdehyde, in Gills (PMID 29433082)
